MNXR115999: L-amino-acid oxidase

Reaction: a proteinogenic amino acid + O2 + H2O = NH4(+) + a 2-oxo acid + H2O2
Not balanced or not checked.
Compounds:
- a proteinogenic amino acid (MNXM1075; metacycM:Amino-Acids-20), C2H4NO2*, charge 0, SMILES [*][C@H]([NH3+])C(=O)[O-]
- O2 (MNXM735438; chebi:15379), O2, charge 0, SMILES O=O
- H2O (WATER; mnx:WATER), H2O, charge 0, SMILES [H]O[H]
- NH4(+) (MNXM729302; chebi:28938), H4N, charge 1, SMILES [H][N+]([H])([H])[H]
- a 2-oxo acid (named as in the source reaction)
- H2O2 (MNXM732620; chebi:16240), H2O2, charge 0, SMILES [H]OO[H]
EC numbers: 1.4.3.2 (L-amino-acid oxidase)

The same reaction in each source database:
- MetaCyc L-AMINO-ACID-OXIDASE-RXN: a proteinogenic amino acid + H2O + dioxygen => a 2-oxo carboxylate + ammonium + hydrogen peroxide
